Inorganic Ion Transport and Metabolism in Escherichia coli ATCC 8739
Subsystem of iEC1349_Crooks, a genome-scale metabolic model of Escherichia coli ATCC 8739. It holds 112 reactions and 82 genes.
The model file names no subsystems; reactions are grouped by the subsystem or pathway that their identifiers have in BiGG, VMH, KEGG or MetaCyc, so a group may be only a fragment of its pathway.

1. Silver transport out via proton antiport
   Silver [cytosol] + H+ [extracellular space] => Silver [extracellular space] + H+ [cytosol]
   Genes: ECOLC_RS16540 and ECOLC_RS16535 and ECOLC_RS16530 and ECOLC_RS16525

2. Aerobactin reductase
   2 Aerobactin + FADH2 => 2 Aerobactin minus Fe3 + FAD + 2 Fe2+ + 2 H+  (cytosol)

3. Aerobactin secretion (to periplasm)
   Aerobactin minus Fe3 [cytosol] + H+ [periplasm] => Aerobactin minus Fe3 [periplasm] + H+ [cytosol]

4. Iron (Fe+2) transport out via proton antiport (periplasm)
   Fe2+ [cytosol] + H+ [periplasm] => Fe2+ [periplasm] + H+ [cytosol]
   Genes: ECOLC_RS22105

5. Iron (+2) transport in via permease (no H+)
   Fe2+ [periplasm] => Fe2+ [cytosol]
   Genes: ECOLC_RS03495

6. Iron (II) transport via ABC system (periplasm)
   ATP [cytosol] + Fe2+ [periplasm] + H2O [cytosol] => ADP [cytosol] + Fe2+ [cytosol] + H+ [cytosol] + Phosphate [cytosol]
   Genes: ECOLC_RS01620

7. Iron (II) transport in via proton symport (periplasm)
   Fe2+ [periplasm] + H+ [periplasm] => Fe2+ [cytosol] + H+ [cytosol]
   Genes: ECOLC_RS06875

8. Ferroxidase, EC 1.16.3.1
   4 Fe2+ + 4 H+ + O2 => 4 Iron (Fe3+) + 2 H2O  (periplasm)
   Genes: ECOLC_RS18990

9. Iron (III) transport via ABC system (periplasm to cytoplasm), EC 3.6.3.30
   ATP [cytosol] + Iron (Fe3+) [periplasm] + H2O [cytosol] => ADP [cytosol] + Iron (Fe3+) [cytosol] + H+ [cytosol] + Phosphate [cytosol]

10. Aerobactin reductase
   2 Aerobactin + Reduced FMN => 2 Aerobactin minus Fe3 + 2 Fe2+ + FMN + 2 H+  (cytosol)

11. Aerobactin reductase
   2 Aerobactin + Reduced riboflavin => 2 Aerobactin minus Fe3 + 2 Fe2+ + 2 H+ + Riboflavin  (cytosol)

12. Aerobactin Fe-loading reaction (spontaneous)
   Aerobactin minus Fe3 + Iron (Fe3+) => Aerobactin  (extracellular space)
   Genes: none (spontaneous)

13. Calcium (Ca+2) transport out via proton antiport (periplasm)
   Calcium [cytosol] + H+ [periplasm] => Calcium [periplasm] + H+ [cytosol]
   Genes: ECOLC_RS12910

14. Calcium / sodium antiporter (1:1)
   Calcium [cytosol] + Sodium [periplasm] <=> Calcium [periplasm] + Sodium [cytosol]
   Genes: ECOLC_RS02680

15. Coprogen(Fe(III)) reductase
   2 Coprogen + FADH2 => 2 Coprogen unloaded (no Fe(III)) + FAD + 2 Fe2+ + 2 H+  (cytosol)

16. Coprogen unloaded secretion
   Coprogen unloaded (no Fe(III)) [cytosol] + H+ [periplasm] => Coprogen unloaded (no Fe(III)) [periplasm] + H+ [cytosol]

17. Coprogen unloaded secretion (extracellular)
   Coprogen unloaded (no Fe(III)) [periplasm] + H+ [periplasm] => Coprogen unloaded (no Fe(III)) [extracellular space] + H+ [cytosol]

18. Coprogen Fe-loading reaction (spontaneaous)
   Coprogen unloaded (no Fe(III)) + Iron (Fe3+) => Coprogen  (extracellular space)
   Genes: none (spontaneous)

19. Coprogen(Fe(III)) reductase
   2 Coprogen + Reduced FMN => 2 Coprogen unloaded (no Fe(III)) + 2 Fe2+ + FMN + 2 H+  (cytosol)

20. Coprogen(Fe(III)) reductase
   2 Coprogen + Reduced riboflavin => 2 Coprogen unloaded (no Fe(III)) + 2 Fe2+ + 2 H+ + Riboflavin  (cytosol)

21. Ferrichrome transport via ABC system (periplasm), EC 3.6.3.34
   ATP [cytosol] + Ferrichrome [periplasm] + H2O [cytosol] => ADP [cytosol] + Ferrichrome [cytosol] + H+ [cytosol] + Phosphate [cytosol]
   Genes: ECOLC_RS18835 and ECOLC_RS18845 and ECOLC_RS18840

22. Ferrichrome reductase
   FADH2 + 2 Ferrichrome => FAD + 2 Fe2+ + 2 Ferrichrome minus Fe(III) + 2 H+  (cytosol)

23. Ferrichrome (minus Fe) secretion (to periplasm)
   Ferrichrome minus Fe(III) [cytosol] + H+ [periplasm] => Ferrichrome minus Fe(III) [periplasm] + H+ [cytosol]

24. Ferrichrome (minus Fe) secretion (to extracellular)
   Ferrichrome minus Fe(III) [periplasm] + H+ [periplasm] => Ferrichrome minus Fe(III) [extracellular space] + H+ [cytosol]

25. Ferrichrome Fe(III)-loading reaction (spontaneous)
   Iron (Fe3+) + Ferrichrome minus Fe(III) => Ferrichrome  (extracellular space)
   Genes: none (spontaneous)

26. Ferrichrome reductase
   2 Ferrichrome + Reduced FMN => 2 Fe2+ + 2 Ferrichrome minus Fe(III) + FMN + 2 H+  (cytosol)

27. Ferrichrome reductase
   2 Ferrichrome + Reduced riboflavin => 2 Fe2+ + 2 Ferrichrome minus Fe(III) + 2 H+ + Riboflavin  (cytosol)

28. Ferric-dicitrate transport via ABC system (periplasm)
   ATP [cytosol] + Fe(III)hydroxamate [periplasm] + H2O [cytosol] => ADP [cytosol] + Fe(III)hydroxamate [cytosol] + H+ [cytosol] + Phosphate [cytosol]
   Genes: ECOLC_RS18835 and ECOLC_RS18845 and ECOLC_RS18840

29. Fe(III)hydroxamate reductase
   FADH2 + 2 Fe(III)hydroxamate => FAD + 2 Fe2+ + 2 Fe(III)hydoxamate, unloaded + 2 H+  (cytosol)

30. Fe(III)hydroxamate unloaded secretion
   Fe(III)hydoxamate, unloaded [cytosol] + H+ [periplasm] => Fe(III)hydoxamate, unloaded [periplasm] + H+ [cytosol]

31. Fe(III)hydroxamate unloaded secretion (extracellular)
   Fe(III)hydoxamate, unloaded [periplasm] + H+ [periplasm] => Fe(III)hydoxamate, unloaded [extracellular space] + H+ [cytosol]

32. Fe(III) hydroxamate Fe-loading reaction (spontaneaous)
   Iron (Fe3+) + Fe(III)hydoxamate, unloaded => Fe(III)hydroxamate  (extracellular space)
   Genes: none (spontaneous)

33. Fe(III)hydroxamate reductase
   2 Fe(III)hydroxamate + Reduced FMN => 2 Fe2+ + 2 Fe(III)hydoxamate, unloaded + FMN + 2 H+  (cytosol)

34. Fe(III)hydroxamate reductase
   2 Fe(III)hydroxamate + Reduced riboflavin => 2 Fe2+ + 2 Fe(III)hydoxamate, unloaded + 2 H+ + Riboflavin  (cytosol)

35. FMNH2-dependent monooxygenase, EC 1.14.14.5
   Reduced FMN + Isethionic acid + O2 => FMN + Glycolaldehyde + H2O + H+ + Sulfite  (cytosol)
   Genes: ECOLC_RS14300

36. FMNH2-dependent monooxygenase (methanesulfonate), EC 1.14.14.34, 1.14.14.5
   Reduced FMN + Methanesulfonate + O2 => Formaldehyde + FMN + H2O + H+ + Sulfite  (cytosol)
   Genes: ECOLC_RS14300

37. FMNH2-dependent monooxygenase (ethanesulfonate)
   Ethanesulfonate + Reduced FMN + O2 => Acetaldehyde + FMN + H2O + H+ + Sulfite  (cytosol)
   Genes: ECOLC_RS14300

38. FMNH2-dependent monooxygenase (butanesulfonate), EC 1.14.14.5
   Butanesulfonate + Reduced FMN + O2 => Butanal + FMN + H2O + H+ + Sulfite  (cytosol)
   Genes: ECOLC_RS14300

39. FMNH2-dependent monooxygenase (sulfoacetate)
   Reduced FMN + O2 + Sulfoacetate => FMN + Glyoxylate + H2O + H+ + Sulfite  (cytosol)
   Genes: ECOLC_RS14300

40. Iron transport from ferric-dicitrate via ABC system (periplasm)
   ATP [cytosol] + Fe(III)dicitrate [periplasm] + H2O [cytosol] => ADP [cytosol] + 2 Citrate [cytosol] + Iron (Fe3+) [cytosol] + H+ [cytosol] + Phosphate [cytosol]
   Genes: fecB and fecC and fecD and ECOLC_RS03925

41. Ferric 2,3-dihydroxybenzoylserine transport via ABC system (periplasm)
   ATP [cytosol] + Ferric 2,3-dihydroxybenzoylserine [periplasm] + H2O [cytosol] => ADP [cytosol] + Ferric 2,3-dihydroxybenzoylserine [cytosol] + H+ [cytosol] + Phosphate [cytosol]
   Genes: ECOLC_RS16425 and ECOLC_RS16445 and ECOLC_RS16435 and ECOLC_RS16440

42. Release of Fe(III) from ferric 2,3-dihydroxybenzoylserine
   Ferric 2,3-dihydroxybenzoylserine => 2,3-dihydroxybenzoylserine + Iron (Fe3+)  (cytosol)

43. Ferroxamine transport via ABC system (periplasm)
   ATP [cytosol] + Generic ferrioxamine-Fe-III [periplasm] + H2O [cytosol] => ADP [cytosol] + Generic ferrioxamine-Fe-III [cytosol] + H+ [cytosol] + Phosphate [cytosol]
   Genes: ECOLC_RS18835 and ECOLC_RS18845 and ECOLC_RS18840

44. Ferroxamine reductase
   2 Generic ferrioxamine-Fe-III + Reduced riboflavin => 2 Fe2+ + 2 Ferroxamine minus Fe(3) + 2 H+ + Riboflavin  (cytosol)
   Genes: ECOLC_RS19830

45. Ferroxamine (minus Fe3) secretion (to periplasm)
   Ferroxamine minus Fe(3) [cytosol] + H+ [periplasm] => Ferroxamine minus Fe(3) [periplasm] + H+ [cytosol]

46. Ferroxamine (minus Fe3) secretion (to extracellular)
   Ferroxamine minus Fe(3) [periplasm] + H+ [periplasm] => Ferroxamine minus Fe(3) [extracellular space] + H+ [cytosol]

47. Ferroxamine Fe3-loading reaction (spontaneous)
   Iron (Fe3+) + Ferroxamine minus Fe(3) => Generic ferrioxamine-Fe-III  (extracellular space)
   Genes: none (spontaneous)

48. Ferroxamine reductase
   FADH2 + 2 Generic ferrioxamine-Fe-III => FAD + 2 Fe2+ + 2 Ferroxamine minus Fe(3) + 2 H+  (cytosol)
   Genes: ECOLC_RS19830

49. Ferroxamine reductase
   2 Generic ferrioxamine-Fe-III + Reduced FMN => 2 Fe2+ + 2 Ferroxamine minus Fe(3) + FMN + 2 H+  (cytosol)
   Genes: ECOLC_RS19830

50. Enterochelin transport (secretion periplasm)
   Enterochelin [periplasm] + H+ [periplasm] => Enterochelin [extracellular space] + H+ [cytosol]
   Genes: ECOLC_RS03520

51. Enterobactin Fe(III) binding (spontaneous)
   Enterochelin + Iron (Fe3+) => Fe-enterobactin  (extracellular space)
   Genes: none (spontaneous)

52. Hydrogen sulfide oxidation
   Hydrogen sulfide + 2 O2 => 2 H+ + Sulfate  (cytosol)

53. Mercury (Hg+2) ABC transporter (periplasm)
   ATP [cytosol] + H2O [cytosol] + Mercury charged 2 [cytosol] => ADP [cytosol] + H+ [cytosol] + Mercury charged 2 [periplasm] + Phosphate [cytosol]
   Genes: zntA

54. Mercury (Hg+2) transport out via proton antiport (periplasm)
   H+ [periplasm] + Mercury charged 2 [cytosol] => H+ [cytosol] + Mercury charged 2 [periplasm]
   Genes: ECOLC_RS22105

55. Fe-enterobactin transport via ABC system (periplasm), EC 3.6.3.34
   ATP [cytosol] + Fe-enterobactin [periplasm] + H2O [cytosol] => ADP [cytosol] + Fe-enterobactin [cytosol] + H+ [cytosol] + Phosphate [cytosol]
   Genes: ECOLC_RS16425 and ECOLC_RS16445 and ECOLC_RS16435 and ECOLC_RS16440

56. Enterochelin Esterase (Fe containing)
   Fe-enterobactin + 3 H2O => 3 2,3-dihydroxybenzoylserine + Iron (Fe3+) + 3 H+  (cytosol)
   Genes: ECOLC_RS16465

57. Fe-enterobactin reduction (Fe(III)-unloading)
   FADH2 + 2 Fe-enterobactin => 2 Enterochelin + FAD + 2 Fe2+ + 2 H+  (cytosol)

58. Enterochelin Esterase, EC 3.1.1
   Enterochelin + 3 H2O => 3 2,3-dihydroxybenzoylserine + 3 H+  (cytosol)
   Genes: ECOLC_RS16465

59. Fe-enterobactin reduction (Fe(III)-unloading)
   2 Fe-enterobactin + Reduced FMN => 2 Enterochelin + 2 Fe2+ + FMN + 2 H+  (cytosol)

60. Fe-enterobactin reduction (Fe(III)-unloading)
   2 Fe-enterobactin + Reduced riboflavin => 2 Enterochelin + 2 Fe2+ + 2 H+ + Riboflavin  (cytosol)

61. Magnesium (Mg+2) transport in/out via proton antiport (periplasm)
   2 H+ [cytosol] + Magnesium [periplasm] <=> 2 H+ [periplasm] + Magnesium [cytosol]

62. Nitrious oxide transport (diffusion)
   Nitrous oxide [periplasm] <=> Nitrous oxide [cytosol]
   Genes: none (spontaneous)

63. Magnesium (+2) transport in via diffusion
   Magnesium [periplasm] => Magnesium [cytosol]
   Genes: ECOLC_RS22605

64. Sodium transport out via proton antiport (cytoplasm to periplasm)
   H+ [periplasm] + Sodium [cytosol] => H+ [cytosol] + Sodium [periplasm]
   Genes: ECOLC_RS15025 or ECOLC_RS12910

65. Molybdate transport via ABC system (periplasm), EC 3.6.3.29
   ATP [cytosol] + H2O [cytosol] + Molybdate [periplasm] => ADP [cytosol] + H+ [cytosol] + Molybdate [cytosol] + Phosphate [cytosol]
   Genes: (ECOLC_RS15540 and ECOLC_RS15525 and ECOLC_RS15530) or (ECOLC_RS06740 and ECOLC_RS06730 and ECOLC_RS06735 and ECOLC_RS22095) or (ECOLC_RS06740 and ECOLC_RS06725 and ECOLC_RS06730 and ECOLC_RS06735)

66. O2 transport via diffusion (periplasm)
   O2 [periplasm] <=> O2 [cytosol]
   Genes: none (spontaneous)

67. Sodium proton antiporter (H:NA is 1.5) (periplasm)
   3 H+ [periplasm] + 2 Sodium [cytosol] => 3 H+ [cytosol] + 2 Sodium [periplasm]
   Genes: ECOLC_RS13080

68. Sodium proton antiporter (H:NA is 2) (periplasm)
   2 H+ [periplasm] + Sodium [cytosol] => 2 H+ [cytosol] + Sodium [periplasm]
   Genes: ECOLC_RS19535

69. NO transport (diffusion)
   Nitric oxide [periplasm] <=> Nitric oxide [cytosol]
   Genes: none (spontaneous)

70. Ammonia reversible transport (periplasm)
   Ammonium [periplasm] <=> Ammonium [cytosol]
   Genes: ECOLC_RS17010 (can also be spontaneous)

71. Phosphate transport via ABC system (uptake, periplasm), EC 3.6.3.27
   ATP [cytosol] + H2O [cytosol] + Phosphate [periplasm] => ADP [cytosol] + H+ [cytosol] + 2 Phosphate [cytosol]
   Genes: ECOLC_RS23050 and ECOLC_RS23055 and ECOLC_RS23045 and ECOLC_RS23040

72. Phosphate reversible transport via symport (periplasm)
   H+ [periplasm] + Phosphate [periplasm] <=> H+ [cytosol] + Phosphate [cytosol]
   Genes: ECOLC_RS03755 or ECOLC_RS01180

73. SO2 transport via diffusion (periplasm)
   Sulfur dioxide [periplasm] <=> Sulfur dioxide [cytosol]
   Genes: none (spontaneous)

74. Selenate transport via proton symport (periplasm)
   2 H+ [periplasm] + Selenate [periplasm] => 2 H+ [cytosol] + Selenate [cytosol]
   Genes: ECOLC_RS06740 and ECOLC_RS06725 and ECOLC_RS06730 and ECOLC_RS06735

75. Selenate reductase
   Menaquinol 8 + Selenate => H2O + Menaquinone 8 + Selenite  (cytosol)
   Genes: ECOLC_RS10970 and ECOLC_RS10965 and ECOLC_RS10960 and ECOLC_RS10955

76. Selenate glutathione reductase
   4 Reduced glutathione + 2 H+ + Selenite => Selenodiglutathione + Oxidized glutathione + 3 H2O  (cytosol)

77. Selenate glutathione reductase II
   Selenodiglutathione + H+ + NADPH => Glutathiolselenolate + Reduced glutathione + NADP+  (cytosol)

78. Selenate glutathione reductase III
   Glutathiolselenolate + NADPH => Reduced glutathione + NADP+ + Selenide  (cytosol)

79. Arsenate reductase, EC 1.20.4.1
   Arsenate + 2 Reduced glutathione => Arsenite + Oxidized glutathione + H2O  (cytosol)
   Genes: ECOLC_RS01120 and ECOLC_RS13600

80. Selenite transport via proton symport (periplasm)
   H+ [periplasm] + Selenite [periplasm] => H+ [cytosol] + Selenite [cytosol]
   Genes: ECOLC_RS06740 and ECOLC_RS06725 and ECOLC_RS06730 and ECOLC_RS06735

81. Sulfate transport via ABC system (periplasm), EC 3.6.3.25
   ATP [cytosol] + H2O [cytosol] + Sulfate [periplasm] => ADP [cytosol] + H+ [cytosol] + Phosphate [cytosol] + Sulfate [cytosol]
   Genes: (ECOLC_RS06740 and ECOLC_RS06725 and ECOLC_RS06730 and ECOLC_RS06735) or (ECOLC_RS15540 and ECOLC_RS15525 and ECOLC_RS15530) or (ECOLC_RS06740 and ECOLC_RS06730 and ECOLC_RS06735 and ECOLC_RS22095)

82. Sulfate transport in via proton symport (periplasm to cytoplasm)
   H+ [periplasm] + Sulfate [periplasm] => H+ [cytosol] + Sulfate [cytosol]
   Genes: ECOLC_RS12975

83. Tungstate transport via ABC system (periplasm), EC 3.6.3.55
   ATP [cytosol] + H2O [cytosol] + Tungstate [periplasm] => ADP [cytosol] + H+ [cytosol] + Phosphate [cytosol] + Tungstate [cytosol]
   Genes: ECOLC_RS15540 and ECOLC_RS15525 and ECOLC_RS15530

84. Thiosulfate transport via ABC system (periplasm), EC 3.6.3.25
   ATP [cytosol] + H2O [cytosol] + Thiosulfate [periplasm] => ADP [cytosol] + H+ [cytosol] + Phosphate [cytosol] + Thiosulfate [cytosol]
   Genes: (ECOLC_RS06740 and ECOLC_RS06725 and ECOLC_RS06730 and ECOLC_RS06735) or (ECOLC_RS06740 and ECOLC_RS06730 and ECOLC_RS06735 and ECOLC_RS22095)

85. Copper (Cu +1) ABC transporter (periplasm), EC 3.6.3.54
   ATP [cytosol] + Cu+ [cytosol] + H2O [cytosol] => ADP [cytosol] + Cu+ [periplasm] + H+ [cytosol] + Phosphate [cytosol]
   Genes: copA

86. Cuprous Oxidase (Cu+1), EC 1.16.3
   4 Cu+ + 4 H+ + O2 => 4 Copper + 2 H2O  (periplasm)
   Genes: ECOLC_RS18990

87. Copper transport in via permease (no H+)
   Copper [periplasm] => Copper [cytosol]
   Genes: ECOLC_RS03495

88. Copper (Cu+2) ABC transporter (periplasm), EC 3.6.3.4
   ATP [cytosol] + Copper [cytosol] + H2O [cytosol] => ADP [cytosol] + Copper [periplasm] + H+ [cytosol] + Phosphate [cytosol]
   Genes: zntA

89. Cyanide sulfurtransferase (periplasmic), EC 2.8.1.1
   Hydrogen cyanide + Thiosulfate => H+ + Sulfite + Thiocyanate  (periplasm)
   Genes: ECOLC_RS12410

90. Chloride transport out via proton antiport (2:1) (periplasm)
   2 Chloride [periplasm] + H+ [cytosol] => 2 Chloride [cytosol] + H+ [periplasm]
   Genes: ECOLC_RS18825 or ECOLC_RS10945

91. Magnesium (Mg+2) ABC transporter (ubtake, periplasm), EC 3.6.3.2
   ATP [cytosol] + H2O [cytosol] + Magnesium [periplasm] => ADP [cytosol] + H+ [cytosol] + Magnesium [cytosol] + Phosphate [cytosol]
   Genes: ECOLC_RS20275

92. Cobalt (Co+2) ABC transporter (periplasm)
   ATP [cytosol] + Co2+ [cytosol] + H2O [cytosol] => ADP [cytosol] + Co2+ [periplasm] + H+ [cytosol] + Phosphate [cytosol]
   Genes: zntA

93. Cobalt transport in via permease (no H+)
   Co2+ [periplasm] => Co2+ [cytosol]
   Genes: ECOLC_RS03495 or ECOLC_RS22605

94. Cobalt (Co+2) transport out via proton antiport (periplasm)
   Co2+ [cytosol] + H+ [periplasm] => Co2+ [periplasm] + H+ [cytosol]
   Genes: ECOLC_RS15600 or ECOLC_RS22105

95. Potassium ABC transporter (periplasm), EC 3.6.3.10, 3.6.3.12
   ATP [cytosol] + H2O [cytosol] + Potassium [periplasm] => ADP [cytosol] + H+ [cytosol] + Potassium [cytosol] + Phosphate [cytosol]
   Genes: (ECOLC_RS15895 and ECOLC_RS15900 and ECOLC_RS15905) or (ECOLC_RS15895 and ECOLC_RS15900 and ECOLC_RS15905 and ECOLC_RS15890)

96. Potassium transport out via proton antiport (periplasm)
   H+ [periplasm] + Potassium [cytosol] => H+ [cytosol] + Potassium [periplasm]
   Genes: ECOLC_RS12910 or ECOLC_RS15025 or ECOLC_RS01920 or ECOLC_RS19365

97. Potassium transport in via proton symport (periplasm)
   H+ [periplasm] + Potassium [periplasm] => H+ [cytosol] + Potassium [cytosol]
   Genes: (ECOLC_RS12500 and ECOLC_RS02230 and ECOLC_RS22450) or ECOLC_RS12735 or (ECOLC_RS12500 and ECOLC_RS02230 and Deleted) or trkD

98. Manganese (Mn+2) transport out via proton antiport (periplasm)
   H+ [periplasm] + Manganese [cytosol] => H+ [cytosol] + Manganese [periplasm]
   Genes: ECOLC_RS22105 or ECOLC_RS15600

99. Manganese transport in via permease (no H+)
   Manganese [periplasm] => Manganese [cytosol]
   Genes: ECOLC_RS03495

100. Nickle (Ni+2) ABC transporter (periplasm), EC 3.6.3.24
   ATP [cytosol] + H2O [cytosol] + Nickel [cytosol] => ADP [cytosol] + H+ [cytosol] + Nickel [periplasm] + Phosphate [cytosol]
   Genes: zntA

101. Nickel (+2) transport in via permease (no H+)
   Nickel [periplasm] => Nickel [cytosol]
   Genes: ECOLC_RS22605

102. Nickle (Ni+2) transport out via proton antiport (periplasm)
   H+ [periplasm] + Nickel [cytosol] => H+ [cytosol] + Nickel [periplasm]
   Genes: ECOLC_RS22105 or ECOLC_RS15600

103. Nickel transport via ABC system (uptake, periplasm), EC 3.6.3.24
   ATP [cytosol] + H2O [cytosol] + Nickel [periplasm] => ADP [cytosol] + H+ [cytosol] + Nickel [cytosol] + Phosphate [cytosol]
   Genes: (ECOLC_RS01280 and ECOLC_RS01275 and ECOLC_RS01270 and ECOLC_RS01265 and ECOLC_RS01260) or ECOLC_RS20275

104. Nitrite transport in via proton symport, reversible (periplasm)
   H+ [periplasm] + Nitrite [periplasm] <=> H+ [cytosol] + Nitrite [cytosol]
   Genes: ECOLC_RS01830 or ECOLC_RS12870

105. Nitrate transport in via nitrite antiport (periplasm)
   Nitrite [cytosol] + Nitrate [periplasm] => Nitrite [periplasm] + Nitrate [cytosol]
   Genes: ECOLC_RS12870 or ECOLC_RS11715

106. Zinc (Zn+2) ABC transporter, efflux (periplasm), EC 3.6.3.5
   ATP [cytosol] + H2O [cytosol] + Zinc [cytosol] => ADP [cytosol] + H+ [cytosol] + Phosphate [cytosol] + Zinc [periplasm]
   Genes: zntA

107. Zinc transport in via permease (no H+)
   Zinc [periplasm] => Zinc [cytosol]
   Genes: ECOLC_RS03495

108. Zinc (Zn+2) transport out via proton antiport (periplasm)
   H+ [periplasm] + Zinc [cytosol] => H+ [cytosol] + Zinc [periplasm]
   Genes: ECOLC_RS22105 or ECOLC_RS15600

109. Zinc (Zn+2) transport via ABC system (periplasm), EC 3.6.3.5
   ATP [cytosol] + H2O [cytosol] + Zinc [periplasm] => ADP [cytosol] + H+ [cytosol] + Phosphate [cytosol] + Zinc [cytosol]
   Genes: ECOLC_RS09525 and ECOLC_RS09515 and ECOLC_RS09520

110. Cadmium (Cd+2) ABC transporter (periplasm), EC 3.6.3.46, 3.6.3.3
   ATP [cytosol] + Cadmium [cytosol] + H2O [cytosol] => ADP [cytosol] + Cadmium [periplasm] + H+ [cytosol] + Phosphate [cytosol]
   Genes: zntA

111. Cadmium (+2) transport in via permease (no H+)
   Cadmium [periplasm] => Cadmium [cytosol]
   Genes: ECOLC_RS03495

112. Cadmium (Cd+2) transport out via proton antiport (periplasm)
   Cadmium [cytosol] + H+ [periplasm] => Cadmium [periplasm] + H+ [cytosol]
   Genes: ECOLC_RS22105 or ECOLC_RS15600

Genes: ECOLC_RS16540, ECOLC_RS16535, ECOLC_RS16530, ECOLC_RS16525, ECOLC_RS01120, ECOLC_RS13600, ECOLC_RS12910, ECOLC_RS02680, zntA, ECOLC_RS03495, ECOLC_RS15600, ECOLC_RS22105, ECOLC_RS16465, ECOLC_RS18835, ECOLC_RS18845, ECOLC_RS18840, ECOLC_RS14300, ECOLC_RS01620, ECOLC_RS06875, fecB, fecC, fecD, ECOLC_RS03925, ECOLC_RS16425, ECOLC_RS16445, ECOLC_RS16435, ECOLC_RS16440, ECOLC_RS19830, ECOLC_RS03520, ECOLC_RS18990, ECOLC_RS15895, ECOLC_RS15900, ECOLC_RS15905, ECOLC_RS15890, ECOLC_RS12500, ECOLC_RS02230, ECOLC_RS22450, ECOLC_RS12735, Deleted, trkD, ECOLC_RS15025, ECOLC_RS01920, ECOLC_RS19365, ECOLC_RS22605, ECOLC_RS15540, ECOLC_RS15525, ECOLC_RS15530, ECOLC_RS06740, ECOLC_RS06730, ECOLC_RS06735, ECOLC_RS22095, ECOLC_RS06725, ECOLC_RS13080, ECOLC_RS19535, ECOLC_RS01280, ECOLC_RS01275, ECOLC_RS01270, ECOLC_RS01265, ECOLC_RS01260, ECOLC_RS20275, ECOLC_RS17010, ECOLC_RS23050, ECOLC_RS23055, ECOLC_RS23045, ECOLC_RS23040, ECOLC_RS03755, ECOLC_RS01180, ECOLC_RS01830, ECOLC_RS12870, ECOLC_RS11715, ECOLC_RS10970, ECOLC_RS10965, ECOLC_RS10960, ECOLC_RS10955, ECOLC_RS12975, copA, ECOLC_RS12410, ECOLC_RS09525, ECOLC_RS09515, ECOLC_RS09520, ECOLC_RS18825, ECOLC_RS10945